MNXR187235: reaction in the MetaNetX namespace

Reaction: (Z)-1-(glutathion-S-yl)-N-hydroxy-omega-(methylsulfanyl)nonan-1-imine (MNXM10478) + Flavin (MNXM729101) + 2 H2O (WATER) = (E)-9-(methylsulfanyl)nonanal oxime (MNXM3523) + glutathione (MNXM490899) + Reduced flavin (MNXM728242) + O2 (MNXM735438)
Not balanced or not checked.

The same reaction in each source database:
- ModelSEED rxn47047: O2 + GSH + 9-Methylthiononanaldoxime + Reduced flavin = 2 H2O + H+ + Flavin + 9-methylthiononylhydroximoyl-glutathione
